GNRH1: pathway-derived functional interactions
Reactome functional interaction network. Organism: Homo sapiens.

- GNRH1 is acted on by [catalysis, shared input] CYSLTR1, CYSLTR2.
- GNRH1 is acted on by [expression control] CREB1, JUN, NFIC, POU2F1, POU3F1, POU3F2.
- GNRH1 is functionally linked, without direction, to [same complex, shared input] GNA11, GNA14, GNA15, GNAQ, GNB1, GNG2, GNRHR, GNRHR2.